Triglucosyldiacylglycerol
KEGG compound C20860
Also called: 1,2-Diacyl-3-O-[beta-D-glucopyranosyl-(1->6)-beta-D-glucopyranosyl-(1->6)-O-beta-D-glucopyranosyl]-sn-glycerol

Properties:
* Formula: C23H36O20R2

Reactions:
* Diglucosyldiacylglycerol + UDP-glucose <=> Triglucosyldiacylglycerol + UDP (R10807, EC 2.4.1.315)

Classification:
* Lipids > GL  Glycerolipids > GL05 Glycosyldiradylglycerols > GL0501 Glycosyldiacylglycerols

Comment:
* Generic compound in reaction hierarchy

Cross-references:
* PubChem: 254741326
